Pathway figure: Key steps of the S‐TeA biosynthetic pathway using uniformly 13C‐labeled threonine (13C4‐Thr) in A
Paper: Discovery, Herbicidal Activity and Biosynthesis of a Novel Natural Tetramic Acid from Alternaria Species
. He Wang, et al. Adv Sci (Weinh). 2025 Jun;12(21). PMC12140367, F7

Caption: The key steps of the S‐TeA biosynthetic pathway using uniformly 13C‐labeled threonine (13C4‐Thr) in A . alternata. A) The routes for biosynthesis of S‐TeA and its predicted labeling from 13C4‐Thr. B) Mass spectra of key metabolites synthesized from unlabeled threonine (−13C4‐Thr) in A. alternata. C) Mass spectra of key metabolites synthesized from 13C4‐Thr (+13C4‐Thr) in A. alternata. Unlabeled and newly synthesized compounds from 13C4‐Thr labeled represented by black and blue lines, respectively. The response of the most abundant peak in each graph was set to 100%. Thr, threonine; OBA, 2‐oxobutanoic acid; Ac‐CoA, acetyl‐coenzyme A; 2EMA, 2‐ethylmalic acid; 3EMA, 3‐ethylmalic acid; OVA, 2‐oxovaleric acid; AHPA, 2‐acetyl‐2‐hydroxypentanoic acid; DHMHA, 2,3‐dihydroxy‐3‐methylhexanoic acid; MOHA, AKG, α‐ketoglutaric acid; 3‐methyl‐2‐oxohexanoic acid; AMHA, 2‐amino‐3‐methylhexanoic acid; TD, threonine deaminase; IPMS, 2‐isopropylmalate synthase; IPMDH, 3‐isopropylmalate dehydratase; ISMD, isopropylmalate dehydrogenase; ALS, acetolactate synthase; KARI, ketol‐acid reductoisomerase; DHAD, dihydroxy acid dehydratase; BCAT, branched‐chain amino acid aminotransferase; NRPS, non‐ribosomal peptide synthetases
